corynecin III, corynecin I, corynecin II biosynthetic gene cluster from Rhodococcus sp. H-CA8f (MIBiG BGC0002284)

Organism: Rhodococcus sp. H-CA8f (NCBI taxon 1727214)
Biosynthetic class: other
Locus: CP023720.1, positions 4328177-4346076
Annotation: completeness unknown, quality questionable.

Compounds
- corynecin III: SMILES CC(C)C(=O)N[C@H](CO)[C@H](O)C1=CC=C([N+](=O)[O-])C=C1; bioactivity: antibacterial at 2.6 µg/mL; database ids npatlas:NPA033050
- corynecin I: SMILES O=N(C1=CC=C([C@H]([C@H](NC(C)=O)CO)O)C=C1)=O; bioactivity: antibacterial at 5.2 µg/mL
- corynecin II: SMILES O=N(C1=CC=C([C@H]([C@H](NC(CC)=O)CO)O)C=C1)=O; bioactivity: antibacterial at 5.2 µg/mL

Genes, in cluster order
- CPI83_19995 (ATI36037.1): succinyl-CoA--3-ketoacid-CoA transferase
- CPI83_20000 (ATI34076.1): CoA transferase subunit A
- CPI83_20005 (ATI34077.1): CoA ester lyase
- CPI83_20010 (ATI34078.1): dehydratase
- CPI83_20015 (ATI34079.1): acyl-CoA dehydrogenase. predicted role: biosynthetic, additional; domains Acyl-CoA_dh_N, Acyl-CoA_dh_M, Acyl-CoA_dh_1
- CPI83_20020 (ATI36038.1): acetyl/propionyl/methylcrotonyl-CoA carboxylase subunit alpha. predicted role: biosynthetic, additional; domains ATP-grasp, Dala_Dala_lig_C
- CPI83_20025 (ATI34080.1): methylcrotonoyl-CoA carboxylase. predicted role: biosynthetic, additional
- CPI83_20030 (ATI34081.1): TetR/AcrR family transcriptional regulator. predicted role: regulatory
- CPI83_20035 (ATI34082.1): GTP pyrophosphokinase
- CPI83_20040 (ATI34083.1): GlsB/YeaQ/YmgE family stress response membrane protein
- CPI83_20045 (ATI34084.1): C4-dicarboxylate transporter DctA. predicted role: transport
- CPI83_20050 (ATI34085.1): hypothetical protein
- CPI83_20055 (ATI34086.1): hypothetical protein
- CPI83_20060 (ATI36039.1): MMPL family transporter. predicted role: biosynthetic, additional
- CPI83_20065 (ATI34087.1): hypothetical protein

References: PMID 34241590, doi:10.1099/mgen.0.000621, doi:10.1080/00021369.1972.10860545